Automatic matches of the figure's words to Homo sapiens gene names (unchecked): STAT6, STAT5B, PHF5A, STAT5A, STAT4, STAT3, STAT1, STAT2

Caption: A schematic representation of the IFN-γ receptor-mediated intracellular signalling pathways and its defective function within patients with heterozygous dominant negative IFN-γR1 deficiency. The truncated R1 chain paired with the wild-type R1 chain is able to bind the IFN-γ homodimer but is incapable of inducing signalling. Furthermore, unlike receptors comprising paired wild-type IFN-γR1 chains, these abnormal receptor complexes do not recycle following ligand binding, resulting in their accumulation at the cell surface.
Paper: Clinical consequences of defects in the IL-12-dependent interferon-gamma (IFN-γ) pathway. D A Lammas, et al. Clin Exp Immunol. 2000 Sep;121(3):417-425. PMC1905729, F3
Pathway figure: A schematic representation of the IFNG receptor-mediated intracellular signalling pathways and its defective function within patients with heterozygous dominant negative IFNGR1 deficiency
